Target: KLK8
Organism: Homo sapiens
Identifier: O60259
Protein name: Kallikrein-8

Regulation collected from pathway and interaction resources:
- STAT5A (Signal transducer and activator of transcription 5A) induces transcription of KLK8 [TFactS; PMID 16293640]
- STAT5B (Signal transducer and activator of transcription 5B) induces transcription of KLK8 [TFactS; PMID 16293640]

Intercellular roles and location: extracellular, intracellular, ligand, receptor, secreted, secreted enzyme, secreted peptidase